N1a-N1b:*-C5a:P1b-P1b
KEGG reaction class RC03570 (atom-type changes at the reaction centre, the different atoms and the matched atoms)

## Substrate-product pairs
* Cytidine 5'-diphosphoramidate / N5-(Cytidine 5'-diphosphoramidyl)-L-glutamine

## Reactions
* N5-(Cytidine 5'-diphosphoramidyl)-L-glutamine + H2O <=> Cytidine 5'-diphosphoramidate + L-Glutamate (R12251)
